Compound: UDP-N-acetylmuramoyl-L-alanyl-D-gamma-glutamyl-meso-2,6-diaminopimeloyl-D-alanine
KEGG compound C04804
Also called: UDP-N-acetylmuramoyl-L-Ala-D-gamma-Glu-6-carboxy-L-Lys-D-Ala; UDP-N-acetylmuramoyl-L-alanyl-D-gamma-glutamyl-6-carboxy-L-lysyl-D-alanine; UDP-N-acetylmuramoyl-L-alanyl-gamma-D-glutamyl-meso-2,6-diaminoheptanedioyl-D-alanine

[Properties]
Formula: C38H60N8O27P2
Exact mass: 1122.3043
Mol weight: 1122.87

[Reactions]
UDP-N-acetylmuramoyl-L-alanyl-D-glutamyl-6-carboxy-L-lysyl-D-alanyl-D-alanine + H2O <=> UDP-N-acetylmuramoyl-L-alanyl-D-gamma-glutamyl-meso-2,6-diaminopimeloyl-D-alanine + D-Alanine (R08850, EC 3.4.17.8)

[Cross-references]
PubChem: 7366
NIKKAJI: J2.754.533E
